NCS 382
Mus musculus, Comparative Toxicogenomics Database, MeSH C066471

NCS 382 results in increased expression of mRNA:
- Cyp39a1, Gabrb3, Il1rap, Slc12a2, Slc1a2 (PMID 29031482)

NCS 382 results in decreased expression of mRNA:
- Cyp2b10 (PMID 29031482)

Interactions in context:
- ALDH5A1 gene mutant form results in increased susceptibility to NCS 382 (PMID 29031482)
- [ALDH5A1 gene mutant form results in increased susceptibility to NCS 382] which results in increased abundance of Superoxides (PMID 29031482)

Effects on cell and tissue processes:
- [ALDH5A1 gene mutant form results in increased susceptibility to NCS 382] which results in increased positive regulation of lysosome organization, in Neural Stem Cells, Cells, Cultured (PMID 29031482)
